Curated chemical-gene interactions, Comparative Toxicogenomics Database
Organism: Homo sapiens

The compound results in increased activity of protein:
- CASP3, MAP3K5 (PMID 21815648)

The compound results in increased expression of protein:
- GH1 (PMID 8867520)
- RAPGEF3 (PMID 25044243)

The compound results in increased phosphorylation of protein:
- MAPK1, MAPK3 (PMID 25044243)

The compound results in decreased expression of protein:
- PRL, TSHB (PMID 8867520)

The compound results in decreased secretion of protein:
- AVP (PMID 6850280)

The compound results in increased cleavage of protein:
- CASP3 (PMID 25044243)

The compound results in decreased activity of protein:
- DBH (PMID 501350)

Interactions in context:
- MAP3K5 protein affects the susceptibility to [the compound results in increased activity of CASP3 protein] (PMID 21815648)
- [CLDN3 protein results in increased abundance of Copper] promotes the reaction [[TYR protein results in increased oxidation of the compound] which results in increased chemical synthesis of Melanins] (PMID 23053666)
- [CLDN4 protein results in increased abundance of Copper] promotes the reaction [[TYR protein results in increased oxidation of the compound] which results in increased chemical synthesis of Melanins] (PMID 23053666)
- COMT gene polymorphism affects the susceptibility to the compound (PMID 18178571)
- COMT gene SNP affects the susceptibility to the compound (PMID 18698234)
- COMT protein results in increased methylation of the compound (PMID 11160877, 23206800)
- entacapone inhibits the reaction [COMT protein results in increased methylation of the compound] (PMID 23206800)
- Tolcapone inhibits the reaction [COMT protein results in increased methylation of the compound] (PMID 23206800)
- [Tolcapone results in decreased activity of COMT protein] inhibits the reaction [the compound results in increased abundance of Homocysteine] (PMID 16758261)
- [Tolcapone results in decreased activity of COMT protein] inhibits the reaction [the compound results in increased abundance of S-Adenosylmethionine] (PMID 16758261)
- [Tolcapone results in decreased activity of COMT protein] which results in increased abundance of the compound (PMID 10047930, 10809409, 10872643)
- [DDC protein binds to Pyridoxal Phosphate] which binds to and results in increased metabolism of the compound (PMID 35151785)
- DDC results in increased susceptibility to the compound (PMID 16337943)
- [the compound co-treated with DDC] results in decreased abundance of Homocysteine (PMID 11445284)
- [the compound co-treated with DDC] results in increased abundance of S-Adenosylmethionine (PMID 11445284)
- HOMER1 gene SNP affects the susceptibility to the compound (PMID 24126708)
- MAP3K5 protein affects the susceptibility to the compound (PMID 21815648)
- SOD1 gene SNP affects the susceptibility to the compound (PMID 9202290)
- TYR protein results in increased oxidation of the compound (PMID 23053666)
- [TYR protein results in increased oxidation of the compound] which results in increased chemical synthesis of Melanins (PMID 23053666)

Effects on cell and tissue processes:
- [Ribavirin affects amine metabolic process] which results in increased abundance of the compound, in Lung, Cell Line, Tumor (PMID 36529159)
- [Paraquat co-treated with the compound] promotes the reaction [SNCA protein results in increased cell death], in Dopaminergic Neurons, Cell Line, Transformed (PMID 21735318)
- [Pargyline co-treated with Tolcapone co-treated with the compound] affects dopamine metabolic process, in Mesencephalon, Dopaminergic Neurons, Cell Line, Transformed (PMID 36614176)
- [[Pargyline co-treated with Tolcapone co-treated with the compound] affects dopamine metabolic process] which results in increased abundance of and results in increased secretion of Dopamine, in Mesencephalon, Dopaminergic Neurons, Cell Line, Transformed (PMID 36614176)
- [3-hydroxybenzylhydrazine affects L-dopa metabolic process] which results in increased secretion of the compound, in Mesencephalon, Dopaminergic Neurons, Cell Line, Transformed (PMID 36614176)
- the compound inhibits the reaction [Isoproterenol results in increased lipid catabolic process], in Adipose Tissue (PMID 18665357)
- the compound affects locomotion, in Lower Extremity (PMID 11757957, 12610686, 18413568)
- the compound results in decreased regulation of blood pressure, in Blood Vessels (PMID 6850280)
- the compound results in decreased regulation of blood pressure, in Cardiovascular System (PMID 16302846)
- the compound results in decreased regulation of heart rate, in Heart (PMID 16302846)
- the compound affects regulation of homocysteine metabolic process, in Serum (PMID 24099722)
- [the compound affects regulation of homocysteine metabolic process] which results in increased abundance of Homocysteine, in Serum (PMID 24099722)
- the compound results in increased renal sodium excretion, in Urinary Tract (PMID 10367596, 321175)

Compound: Levodopa (MeSH D007980)
